MNXR178106: Aminoacyl-tRNA hydrolase

Reaction: N-Substituted-Amino-Acids + Some-tRNA = N-Substituted-Aminoacyl-tRNA + H2O
Not balanced or not checked.
Compounds:
- N-Substituted-Amino-Acids (MNXM587854; seedM:cpd27605), C2H3NO2*2, charge 0, SMILES [*][NH2+]C([*])C(=O)[O-]
- Some-tRNA (MNXM681510; seedM:cpd29578)
- N-Substituted-Aminoacyl-tRNA (MNXM740053; seedM:cpd27606), C30H36N12O22P3*3, charge -2, SMILES [*][NH2+]C([*])C(=O)O[C@@H]1[C@H](O)[C@@H](COP(=O)([O-])O[C@H]2[C@@H](O)[C@H](N3C=CC(N)=NC3=O)O[C@@H]2COP(=O)([O-])O[C@H]2[C@@H](O)[C@H](N3C=CC(N)=NC3=O)O[C@@H]2COP(=O)([O-])O[*])O[C@H]1N1C=NC2=C(N)N=CN=C21
- H2O (WATER; mnx:WATER), H2O, charge 0, SMILES [H]O[H]
EC numbers: 3.1.1.29 (peptidyl-tRNA hydrolase)

The same reaction in each source database:
- ModelSEED rxn27707 (Aminoacyl-tRNA hydrolase; AMINOCYL-TRNA-HYDROLASE-RXN.m; Peptidyl-tRNA hydrolase): H2O + N-Substituted-Aminoacyl-tRNA = N-Substituted-Amino-Acids + Some-tRNA
